Pathway figure: Cyclic oligoadenylate (cOA) signaling-mediated immunity in type III CRISPR-Cas systems
Paper: The Cyclic Oligoadenylate Signaling Pathway of Type III CRISPR-Cas Systems. Fengtao Huang, et al. Front Microbiol. 2020;11:602789. PMC7854544, F1

Caption: Cyclic oligoadenylate (cOA) signaling-mediated immunity in type III CRISPR-Cas systems. (A) Domain organization of Cas10 and Csm6. Cas10 contains an N-terminal histidine-aspartate (HD) domain and two Palm domains (Palm1 and Palm2), and the GGDD motif is inserted into Palm2 domain. Csm6 contains an N-terminal CRISPR-associated Rossman fold (CARF) domain and a C-terminal higher eukaryotes and prokaryotes nucleotide-binding (HEPN) domain. (B) Model for cOA signaling pathway of type III systems. The Palm domains of Cas10 subunit are activated and convert ATP into cOA molecules, when the target RNA is recognized by the CRISPR RNA (crRNA)-guided effector complex. The synthesized cOA allosterically activates Csm6 by binding the CARF domain, which subsequently degrades RNA non-specifically, resulting in host cell dormancy or cell death. On the other hand, cOA nucleases including ring nuclease and membrane-associated DHH-DHHA1 family nuclease can degrade cOA molecules to switch off cOA signaling, thereby acting as off-switch for the systems.
